RAB3C (RAB3C, member RAS oncogene family)
Signalling relations curated in SPIKE. Organism: Homo sapiens.

- Member of: Rab GTPases (family)